OptFlux repository model iCY1106: Metabolism of Cofactors and Vitamins:Pantothenate and CoA biosynthesis
Organism: an organism that the file does not name
9 reactions and 10 genes.

1. 3-methyl-2-oxobutanoate hydroxymethyltransferase (MAL0727), EC 2.1.2.11
   H2O + 5,10-methylenetetrahydrofolate + (r)-2-oxoisovalerate → tetrahydrofolate + 2-dehydropantoate  (mitochondrion)
   Genes: MA-334-374

2. 2-dehydropantoate 2-reductase (MAL0728), EC 1.1.1.169
   NADPH + H+ + 2-dehydropantoate → NADP+ + (r)-pantoate  (mitochondrion)
   Genes: (MA-120-148) or (MA-139-118)

3. type II pantothenateKinase (MAL0729), EC 2.7.1.33
   adenosine 5'-triphosphate + (r)-pantothenate → H+ + adenosine 5'-diphosphate + d-4'-phosphopantothenate  (cytoplasm)
   Genes: MA-067-280

4. phosphopantothenate-cysteine ligase (MAL0730), EC 6.3.2.5
   l-cysteine + CTP C9H12N3O14P3 + d-4'-phosphopantothenate → H+ + diphosphate + cytidine-5'-monophosphate + (r)-4'-phosphopantothenoyl-l-cysteine  (cytoplasm)
   Genes: MA-173-186

5. phosphopantothenoylcysteine decarboxylase (MAL0731), EC 4.1.1.36
   H+ + (r)-4'-phosphopantothenoyl-l-cysteine → CO2 + 4'-phosphopantetheine  (cytoplasm)
   Genes: MA-090-234

6. phosphopantetheine adenylyltransferase (MAL0732), EC 2.7.7.3
   adenosine 5'-triphosphate + H+ + 4'-phosphopantetheine → diphosphate + dephospho-CoA  (cytoplasm)
   Genes: MA-320-21

7. Dephospho-CoA kinase (MAL0733), EC 2.7.1.24
   adenosine 5'-triphosphate + dephospho-CoA → H+ + adenosine 5'-diphosphate + CoA  (cytoplasm)
   Genes: MA-184-535

8. holo-[acyl-carrier protein] synthase; 4-phosphopantetheinyl transferase (MAL0734), EC 2.7.8.7, 2.7.8.-
   H2O + CoA + Apo-[acyl-carrier-protein] → H+ + adenosine 3',5'-bisphosphate + acyl-carrier protein  (cytoplasm)
   Genes: (MA-184-134) or (MA-112-31)

9. [Acyl-carrier-protein] 4-pantetheine-phosphohydrolase (MAL0735), EC 3.1.4.14
   acyl-carrier protein → 4'-phosphopantetheine + Apo-[acyl-carrier-protein]  (cytoplasm)

Genes: MA-334-374, MA-120-148, MA-139-118, MA-067-280, MA-173-186, MA-090-234, MA-320-21, MA-184-535, MA-184-134, MA-112-31